# PTK6
Organism: Homo sapiens
Identifier: Q13882
Protein name: Protein-tyrosine kinase 6

Regulation collected from pathway and interaction resources:
1. PTK6 (Protein-tyrosine kinase 6) activates PTK6 [HINT, HPRD, HPRD-phos, IntAct, Kinexus, Lit-BM-17, NetPath, PhosphoSite, SIGNOR, dbPTM, iPTMnet, phosphoELM; PMID 15056653, 18719096, 19401189, 26751287, 27480927, 27993680, 12121988, 17016520, 17389395, 18691976, 15572663, 14676834, 25897081, 34145060]
2. EGFR (Epidermal growth factor receptor) acts on PTK6 [BioGRID, CancerCellMap, DOMINO, HINT, HPRD, Lit-BM-17, NetPath, REACH, SPIKE, Wang; PMID 8940083, 11114724, 16273093, 22973453, 26751287]
3. KHDRBS1 (KH domain-containing, RNA-binding, signal transduction-associated protein 1) inhibits PTK6 [HPRD, SIGNOR, Wang; PMID 10913193, 16179349]
4. PTEN (Phosphatidylinositol 3,4,5-trisphosphate 3-phosphatase and dual-specificity protein phosphatase PTEN) inhibits PTK6 [REACH, SIGNOR; PMID 29142193]
5. PTPN1 (Tyrosine-protein phosphatase non-receptor type 1) inhibits PTK6 [SIGNOR; PMID 29142193]
6. SRMS (Tyrosine-protein kinase Srms) acts on PTK6 [PhosphoSite, Reactome, iPTMnet; PMID 15539407]
7. Signalling regulators without a cited paper, each inhibits PTK6: GNAI1, GNAI2, GNAI3, GNAO1, GNAZ, RGS1 [Wang]
8. Signalling regulators without a cited paper, each activates PTK6: GNB1, GNG2 [Wang]
9. SP1 (Transcription factor Sp1) induces transcription of PTK6 [DoRothEA-A, HTRI, HTRIdb, TRRUST, DoRothEA confidence A; PMID 11997104]
10. Small molecules without a cited paper, each acts on PTK6: 3062316, 3081361 [CancerDrugsDB]
11. Phosphorylation at Tyr114 by PTK6 [KEA; PMID 18691976]
12. Phosphorylation at Ser159 by PTK6 [KEA; PMID 18691976]
13. Dephosphorylation at Tyr342 by PTPN1 [SIGNOR; PMID 29142193]; PTEN [SIGNOR; PMID 29142193]
14. Phosphorylation at Tyr342 by PTK6 [HPRD, KEA, PhosphoSite, RLIMS-P, Reactome, SIGNOR, phosphoELM; PMID 12121988, 23027128, 23497344]
15. Phosphorylation at Tyr351 by PTK6 [KEA; PMID 12121988]
16. Phosphorylation at Ser446 by PTK6 [KEA; PMID 18691976]
17. Phosphorylation at Tyr447 by PTK6 [HPRD, KEA, PhosphoSite, SIGNOR, phosphoELM; PMID 12121988, 17016520, 17389395]; SRMS [PhosphoSite, Reactome]
18. Binding partners, no direction known: DDX17 [HuRI, IntAct; PMID 32296183]; EFHC2 [HuRI, IntAct; PMID 25416956, 31515488, 32296183]; ERBB2 [HINT, IntAct, Lit-BM-17; PMID 18719096, 22973453, 20700126]; EXOC5 [HuRI, IntAct; PMID 25416956, 32296183]; GAB2 [Cui2007, Wang]

Intercellular roles and location: intracellular, receptor
NetPath pathways: Epidermal growth factor receptor (EGFR)
SignaLink pathways: JAK/STAT; Receptor tyrosine kinase